Relations between molecules in a Homo sapiens pathway from INOH.
These relations were computed from reaction records, so a cited paper may support only one of the underlying steps. Where INOH names a whole class, such as kinases, every member is listed, tested or not.

MAP2K1 changes the state of MAPK1 [PMID 1330321, 1381507, 3287375, 7559390, 7651428, 7898932 and 983 more]; MAPK3 [PMID 1330321, 1381507, 1835084, 3287375, 7535768, 7559390 and 1109 more].
MAP2K2 changes the state of MAPK1 [PMID 1330321, 1381507, 3287375, 7559390, 7651428, 7898932 and 154 more]; MAPK3 [PMID 1330321, 1381507, 1835084, 3287375, 7535768, 7559390 and 1099 more].

Genes (4): MAP2K1, MAP2K2, MAPK1, MAPK3

Pathway: ERK cascade ( CD4 T cell receptor signaling )